Caption: Reconstruction of Br1 and Br3 cell counter-regulatory mechanisms during induction of tolerance to allergen stimulation. IL-10 produced by Br1 cells mediates counter-regulatory effects through the IL-10/IL-27/IL-21 pathway. TGF-β produced by Br3 cells also induced apoptosis of both Br1 and Br3 cells. Moreover, activation-mediated apoptosis plays a role in counter-regulation of immune responses.
Paper: Regulatory B Cells and Allergic Diseases. Geunwoong Noh, et al. Allergy Asthma Immunol Res. 2011 Jul;3(3):168-177. PMC3121058, F4
Pathway figure: Reconstruction of Br1 and Br3 cell counter-regulatory mechanisms during induction of tolerance to allergen stimulation
